Organism: Homo sapiens
Source: OmniPath curated transcription factor targets

Targets, with the resources that list them (16):
- NKX3-1 (NK3 homeobox 1): CollecTRI, DoRothEA, TRRUST; PMID 21425961
- IRF2 (interferon regulatory factor 2): CollecTRI, DoRothEA, TRRUST; PMID 12242290
- IFNA13 (interferon alpha 13): CollecTRI, DoRothEA, TRRUST; PMID 12242290
- RUNX1 (RUNX family transcription factor 1): CollecTRI, DoRothEA, TRRUST; PMID 21425961
- TBX4 (T-box transcription factor 4): CollecTRI, DoRothEA, ExTRI, GEREDB, TRRUST; PMID 16989801, 20598276, 23201014
- TERT (telomerase reverse transcriptase): CollecTRI, DoRothEA, ExTRI, TRRUST; PMID 21300782
- JUN (Jun proto-oncogene, AP-1 transcription factor subunit): CollecTRI, DoRothEA, TRRUST; PMID 21425961
- IRF7 (interferon regulatory factor 7): CollecTRI, DoRothEA, TRRUST; PMID 12242290
- GNRH1 (gonadotropin releasing hormone 1): CollecTRI, DoRothEA, SIGNOR, TRRUST; PMID 19106114
- HES1 (hes family bHLH transcription factor 1): CollecTRI, DoRothEA, TRRUST; PMID 21425961
- RUNX2 (RUNX family transcription factor 2): CollecTRI, DoRothEA, TRRUST; PMID 21425961
- DUX4 (double homeobox 4): CollecTRI, DoRothEA, TRRUST; PMID 23206257
- LHB (luteinizing hormone subunit beta): CollecTRI, DoRothEA, ExTRI, JASPAR, NTNU.Curated, SIGNOR, TRRUST; PMID 10082522, 11328855, 11518799, 12011080, 12063185, 12598657, 12700240, 15469090 and 7 more
- FSHB (follicle stimulating hormone subunit beta): CollecTRI, DoRothEA, ExTRI, GEREDB, TFactS, TRRUST; PMID 12145338, 18339718, 9514159
- TRIB2 (tribbles pseudokinase 2): CollecTRI, DoRothEA, TRRUST; PMID 21425961
- PRL (prolactin): ARACNe-GTEx, CollecTRI, DoRothEA, ExTRI, TRRUST; PMID 12223489, 16879162, 9514159

Transcription factor: PITX1 (paired like homeodomain 1)
